Organism: Desulfovibrionales
Source: RegPrecise 3
Regulator type: RNA regulatory element
Genomes: Desulfovibrio desulfuricans G20 (1 genes); Desulfovibrio vulgaris Hildenborough (1 genes); Desulfovibrio desulfuricans subsp. desulfuricans str. ATCC 27774 (4 genes)

Regulated gene orthologs, most conserved first:
- glyP (Sodium/glycine symporter GlyP): 2 of 3 genomes (Dde_2852, DVU0724)
- grdB (Glycine reductase component B beta subunit (EC 1.21.4.2) / Glycine reductase component B alpha subunit (EC 1.21.4.2)): 1 of 3 genomes (Ddes_0112)
- grdE (Glycine reductase component B gamma subunit (EC 1.21.4.2); selenocysteine-containing): 1 of 3 genomes (Ddes_0113)
- Ddes_0984 (Hypothetical protein): 1 of 3 genomes (Ddes_0984)
- cycA (D-serine/D-alanine/glycine transporter): 1 of 3 genomes (Ddes_0983)

Regulog: Glycine - Desulfovibrionales
Biological process: Glycine metabolism
Effector: Glycine
Regulator family: RF00504
